SLC6A4 (solute carrier family 6 (neurotransmitter transporter, serotonin), member 4)
Signalling relations curated in SPIKE. Organism: Homo sapiens.

Interacts with: PICK1 (Y2H) [PMID 11343649]